Decreased, synaptic release
Key event 1325, AOP-Wiki

Level of organisation: Molecular
Upstream events: Decreased, packaged serotonin
Downstream events: Decreased, extracellular serotonin

Part of:
- Network of SSRIs (selective serotonin reuptake inhibitors) (AOP 214, as key event)
- Mental stress to depression (AOP 221, as key event)
- Mental stress to agitation (AOP 222, as key event)
- SSRI (Selective serotonin reuptake inhibitor) to hypertension (AOP 226, as key event)